Organism: Escherichia coli (strain SMS-3-5 / SECEC)

Member: Ureidoglycolate lyase, gene allA (EcSMS35_0548), UniProt B1LKC4, EC 4.3.2.3
  (S)-ureidoglycolate = urea + glyoxylate [RHEA:11304]
  Cofactors: Ni(2+)
  Evidence for the pathway: by sequence model

Sub-pathway: allantoate from (S)-allantoin
Step 1 of 1: Allantoinase, gene allB (EcSMS35_0554), UniProt B1LKD0, EC 3.5.2.5
  (S)-allantoin + H2O = allantoate + H(+) [RHEA:17029]
  Cofactors: Zn(2+)
  Evidence for the pathway: by sequence model

Pathway: (S)-allantoin degradation (nitrogen metabolism) in Escherichia coli (strain SMS-3-5 / SECEC).
